RHEA:80667: 7-O-methyldeacetylisoipecoside + S-adenosyl-L-methionine = 6,7-O,O-dimethyldeacetylisoipecoside + S-adenosyl-L-homocysteine + H(+)

Left side:
- 7-O-methyldeacetylisoipecoside [7-O-methyldeacetylisoipecoside(1+)]: CHEBI:231626; formula C26H36NO11, charge 1; SMILES C=C[C@H]1[C@H](O[C@@H]2O[C@H](CO)[C@@H](O)[C@H](O)[C@H]2O)OC=C(C(=O)OC)[C@H]1C[C@@H]1[NH2+]CCc2cc(O)c(OC)cc21
- S-adenosyl-L-methionine [S-adenosyl-L-methionine zwitterion]: CHEBI:59789; formula C15H23N6O5S, charge 1; SMILES C[S+](CC[C@H]([NH3+])C(=O)[O-])C[C@H]1O[C@@H](n2cnc3c(N)ncnc32)[C@H](O)[C@@H]1O
Right side:
- 6,7-O,O-dimethyldeacetylisoipecoside [6,7-O,O-dimethyldeacetylisoipecoside(1+)]: CHEBI:231627; formula C27H38NO11, charge 1; SMILES C=C[C@H]1[C@H](O[C@@H]2O[C@H](CO)[C@@H](O)[C@H](O)[C@H]2O)OC=C(C(=O)OC)[C@H]1C[C@@H]1[NH2+]CCc2cc(OC)c(OC)cc21
- S-adenosyl-L-homocysteine [S-adenosyl-L-homocysteine zwitterion]: CHEBI:57856; formula C14H20N6O5S, charge 0; SMILES Nc1ncnc2c1ncn2[C@@H]1O[C@H](CSCC[C@H]([NH3+])C(=O)[O-])[C@@H](O)[C@H]1O
- H(+) [hydron]: CHEBI:15378; formula H, charge 1; SMILES [H+]
Reaction SMILES (left to right): [H][C@]1(C=C)[C@H](O[C@@H]2O[C@H](CO)[C@@H](O)[C@H](O)[C@H]2O)OC=C(C(=O)OC)[C@@]1([H])C[C@]1([H])[NH2+]CCC2=C1C=C(OC)C(O)=C2.C[S+](CC[C@H]([NH3+])C(=O)[O-])C[C@H]1O[C@@H](N2C=NC3=C2N=CN=C3N)[C@H](O)[C@@H]1O>>[H][C@]1(C=C)[C@H](O[C@@H]2O[C@H](CO)[C@@H](O)[C@H](O)[C@H]2O)OC=C(C(=O)OC)[C@@]1([H])C[C@]1([H])[NH2+]CCC2=C1C=C(OC)C(OC)=C2.NC1=NC=NC2=C1N=CN2[C@@H]1O[C@H](CSCC[C@H]([NH3+])C(=O)[O-])[C@@H](O)[C@H]1O.[H+]
Status: approved, chemically balanced.
Cross-references: MetaCyc RXN-13792

Enzymes curated in Swiss-Prot (1 proteins, 1 organisms):
- Carapichea ipecacuanha (Ipecac) (Callicocca ipecacuanha): OMT1, Cephaeline 6'-O-methyltransferase IpeOMT1 (D3KY98; physiological direction left-to-right; experimental; PMID:20061395)

Literature: PMID:20061395
